5 reactions in ModelSEED biochemistry, ordered through shared intermediates.

1. ATP:pyridoxal 5'-phosphotransferase (rxn00124): ATP + Pyridoxal <=> ADP + Pyridoxal phosphate + H+. EC 2.7.1.35; dG'0 -3.4 +/- 0.5 kcal/mol (eQuilibrator)
2. ATP:pyridoxine 5'-phosphotransferase (rxn01396): ATP + Pyridoxol <=> ADP + H+ + Pyridoxine phosphate. EC 2.7.1.-, 2.7.1.35; dG'0 -2.1 +/- 0.6 kcal/mol (eQuilibrator)
3. Pyridoxine 5-phosphate:oxygen oxidoreductase (rxn00209): O2 + Pyridoxine phosphate => Pyridoxal phosphate + H2O2. EC 1.4.3.5
4. ATP:pyridoxal 5'-phosphotransferase (rxn01807): ATP + PM <=> ADP + H+ + Pyridoxamine phosphate. EC 2.7.1.35; dG'0 -2.6 +/- 0.7 kcal/mol (eQuilibrator)
5. Pyridoxamine-5'-phosphate:oxygen oxidoreductase (deaminating) (rxn00208): H2O + O2 + Pyridoxamine phosphate => NH3 + Pyridoxal phosphate + H2O2. EC 1.4.3.5

Name of this MetaCyc pathway: pyridoxal 5'-phosphate salvage I
Classes: Vitamin B6 Biosynthesis; Vitamin Biosynthesis; Cofactor, Prosthetic Group, Electron Carrier, and Vitamin Biosynthesis
Contained in: pyridoxal 5'-phosphate salvage II (plants); superpathway of pyridoxal 5'-phosphate biosynthesis and salvage